RHEA:45772: beta-1,4-mannooligosaccharide phosphorylase

Enzyme classification: EC 2.4.1.319, beta-1,4-mannooligosaccharide phosphorylase
Equation: [(1->4)-beta-D-mannosyl](n) + phosphate = [(1->4)-beta-D-mannosyl](n-1) + alpha-D-mannose 1-phosphate
Left side:
- [(1->4)-beta-D-mannosyl](n): POLYMER:11351; formula H2O(C6H10O5)n, charge (0)(0)n; polymer of CHEBI:27857
- phosphate [hydrogenphosphate]: CHEBI:43474; formula HO4P, charge -2; SMILES O=P([O-])([O-])O
Right side:
- [(1->4)-beta-D-mannosyl](n-1): POLYMER:11350; formula H2O(C6H10O5)n-1, charge (0)(0)n-1; polymer of CHEBI:27857
- alpha-D-mannose 1-phosphate [α-D-mannose 1-phosphate(2−)]: CHEBI:58409; formula C6H11O9P, charge -2; SMILES O=P([O-])([O-])O[C@H]1O[C@H](CO)[C@@H](O)[C@H](O)[C@@H]1O
Status: approved, chemically balanced.
Cross-references: MetaCyc RXN-15202

Enzymes curated in Swiss-Prot (1 proteins, 1 organisms):
- Hominimerdicola alba (strain ATCC 27210 / DSM 20455 / JCM 14654 / NCDO 2250 / 7) (Ruminococcus albus): Rumal_0099, Beta-1,4-mannooligosaccharide phosphorylase (E6UBR9; experimental; PMID:23093406)

Literature: PMID:23093406
